Pathway: L-proline biosynthesis
Organism: Shewanella pealeana (strain ATCC 700345 / ANG-SQ1)

Class: Amino-acid biosynthesis

Sub-pathway: L-glutamate 5-semialdehyde from L-glutamate
Step 1 of 2: Glutamate 5-kinase, gene proB (Spea_3085), UniProt A8H765, EC 2.7.2.11
  L-glutamate + ATP = L-glutamyl 5-phosphate + ADP [RHEA:14877]
  Location: Cytoplasm
  Evidence for the pathway: by sequence model
Step 2 of 2: Gamma-glutamyl phosphate reductase, gene proA (Spea_3084), UniProt A8H764, EC 1.2.1.41
  L-glutamate 5-semialdehyde + phosphate + NADP(+) = L-glutamyl 5-phosphate + NADPH + H(+) [RHEA:19541]
  Location: Cytoplasm
  Evidence for the pathway: by sequence model
